Pathway figure: Novel 1,2,3-Triazole Erlotinib Derivatives as Potent IDO1 Inhibitors: Design, Drug-Target Interactions Prediction, Synthesis, Biological Evaluation, Molecular Docking and ADME Properties Studies
Paper: Novel 1,2,3-Triazole Erlotinib Derivatives as Potent IDO1 Inhibitors: Design, Drug-Target Interactions Prediction, Synthesis, Biological Evaluation, Molecular Docking and ADME Properties Studies. Gui-Qing Xu, et al. Front Pharmacol. 2022;13:854965. PMC9168369, F1
Candidate Homo sapiens genes, from OCR of the figure and alias matching: IDO2, IDO1, ID2, KYNU, KMO, QPRT
Candidate Mus musculus genes, from OCR of the figure and alias matching: oh, Ido2, Ido1, Id2, Kynu, Kmo, Qprt

Caption: The kynurenine pathway of tryptophan metabolism. Tryptophan (Trp) is used for protein synthesis, while also participates in the metabolism of a series of important signaling molecules. The kynurenine pathway of Trp metabolism is catalyzed by three different enzymes to produce N-formylkynurenine, including indoleamine 2,3-dioxygenase 1 (IDO1), indoleamine-2,3-dioxygenase 2 (IDO2), and tryptophan 2,3-dioxygenase (TDO); KAT, kynurenine aminotransferase; KMO, kynurenine-3-monooxygenase; KYNU, kynureninase; 3-HAO, 3-hydroxyanthranilate 3,4-dioxygenase; QPRT, quinolinic-acid phosphoribosyl transferase ().
